# Cathepsin G (CTSG, UniProt P08311)

Organism: Homo sapiens
EC: 3.4.21.20

## Function
Serine protease with trypsin- and chymotrypsin-like specificity. Cleaves complement C3. Has antibacterial activity against the Gram-negative bacterium P.aeruginosa, antibacterial activity is inhibited by LPS from P.aeruginosa, Z-Gly-Leu-Phe-CH2Cl and phenylmethylsulfonyl fluoride.

## Reactions catalysed
Angiotensin I => Angiotensin II